4-oxo-4-(3-pyridinebutanal)
Homo sapiens, Comparative Toxicogenomics Database, MeSH C062145

Interactions in context:
- CYP2A13 protein results in increased abundance of 4-oxo-4-(3-pyridinebutanal) (PMID 27567546)
- [CYP2A13 protein results in increased metabolism of 4-(N-methyl-N-nitrosamino)-1-(3-pyridyl)-1-butanone] which results in increased abundance of 4-oxo-4-(3-pyridinebutanal) (PMID 27567546)
- [CYP2A13 protein results in increased metabolism of N'-nitrosonornicotine] which results in increased abundance of 4-oxo-4-(3-pyridinebutanal) (PMID 27567546)
